Using Consensus Bayesian Network to Model the Reactive Oxygen Species Regulatory Pathway
Using Consensus Bayesian Network to Model the Reactive Oxygen Species Regulatory Pathway. Liangdong Hu, et al. PLoS One. 2013;8(2):e56832. PMC3574104, F4

Assume that weights , , and we have two Bayesian networks as shown in and . The CPTs of in the two Bayesian networks do not have a same form, so they need to be extended. After extending the CPTs, the two Bayesian networks' structures and every corresponding CPTs' forms are completely the same(as shown in and , the dashed edges represent bogus edges), and then the aggregation function can be applied to aggregate the conditional probabilities in corresponding positions of each corresponding CPTs. For example, . In the combined Bayesian network as shown in , we need to use variance to test 's two parent nodes, , , so is a bogus parent. Then the CPT of need to be simplified and the bogus edge should be deleted. The consensus Bayesian network is shown in .
